# SNARE complex (Snap25, Stx1a, Vamp2, Cplx3, Cplx4)

Organism: Mammalia
Source: CORUM
Purification: cosedimentation
Reference: PMID 15911881

SNARE (N-ethylmaleimide-sensitive factor attachment protein receptor) complexes are responsible for membrane fusion in the secretory pathway.

Subunits (5):
- Cplx3: Complexin-3
- Cplx4: Complexin-4
- Snap25: Synaptosomal-associated protein 25
- Stx1a: Syntaxin-1A
- Vamp2: Vesicle-associated membrane protein 2

Functions: vesicle fusion; synaptic vesicle transport; synaptic vesicle exocytosis
